3 reactions in ModelSEED biochemistry, ordered through shared intermediates.

1. D-Arabinose <=> D-Ribulose
  D-arabinose aldose-ketose-isomerase, rxn01152; EC 5.3.1.3; dG'0 1.2 +/- 0.3 kcal/mol (openTECR)
2. ATP + D-Ribulose <=> ADP + H+ + D-Ribulose5-phosphate
  ATP:D-ribulose 5-phosphotransferase, rxn01114; EC 2.7.1.16, 2.7.1.47; dG'0 -5.2 +/- 0.5 kcal/mol (eQuilibrator)
3. D-ARABINOSE <=> D-Ribulose
  D-arabinose ketol-isomerase, rxn19444; EC 5.3.1.3; dG'0 2.5 +/- 0.5 kcal/mol (eQuilibrator)

The MetaCyc pathway above is D-arabinose degradation II.
Classes: D-arabinose Degradation; Sugar Alcohol Degradation; Sugar Degradation; Sugar Derivative Degradation; Carbohydrate Degradation; Secondary Metabolite Degradation; Degradation/Utilization/Assimilation
Contained in: superpathway of pentose and pentitol degradation